MNXR158352: HMR 0435

Reaction: (13Z,16Z)-docosadienoic acid [side 1] + H(+) [side 2] + ADP [side 2] + phosphate [side 2] = (13Z,16Z)-docosadienoic acid [side 2] + ATP [side 2] + H2O [side 2]
Mass and charge balanced. Transport between compartments.
Compounds:
- (13Z,16Z)-docosadienoic acid (MNXM1364555; chebi:75117), C22H40O2, charge 0, SMILES CCCCC/C=C\C/C=C\CCCCCCCCCCCC(=O)O
- H(+) (MNXM1; mnx:PROTON), H, charge 1, SMILES [H+]
- ADP (MNXM40333; chebi:456216), C10H12N5O10P2, charge -3, SMILES NC1=NC=NC2=C1N=CN2[C@@H]1O[C@H](COP(=O)([O-])OP(=O)([O-])[O-])[C@@H](O)[C@H]1O
- phosphate (MNXM9; chebi:43474), HO4P, charge -2, SMILES [H]OP(=O)([O-])[O-]
- ATP (MNXM3; chebi:30616), C10H12N5O13P3, charge -4, SMILES NC1=NC=NC2=C1N=CN2[C@@H]1O[C@H](COP(=O)([O-])OP(=O)([O-])OP(=O)([O-])[O-])[C@@H](O)[C@H]1O
- H2O (WATER; mnx:WATER), H2O, charge 0, SMILES [H]O[H]

The same reaction in each source database:
- BiGG HMR_0435 (HMR 0435): ADP C10H12N5O10P2 [cytosol] + H+ [cytosol] + Phosphate [cytosol] + 13Z,16Z-Docosadienoic Acid [extracellular] = ATP C10H12N5O13P3 [cytosol] + H2O H2O [cytosol] + 13Z,16Z-Docosadienoic Acid [cytosol]
- VMH HMR_0435: Water [cytosol] + ATP [cytosol] + 13Z,16Z-docosadienoic acid [cytosol] => h [cytosol] + ADP [cytosol] + hydrogenphosphate [cytosol] + 13Z,16Z-docosadienoic acid [extracellular]
